A biochemical reaction

Equation
L-Aspartate <=> Fumarate + Ammonia

Compounds
Ammonia (C00014, NH3)
L-Aspartate (C00049, C4H7NO4)
Fumarate (C00122, C4H4O4)

Substrate-product pairs
L-Aspartate / Fumarate (RC00316)
Ammonia / L-Aspartate (RC02799)

Pathways
Alanine, aspartate and glutamate metabolism (map00250)
Metabolic pathways (map01100)

The reaction described above: L-aspartate ammonia-lyase (fumarate-forming)
KEGG reaction R00490

Enzymes
aspartate ammonia-lyase (EC 4.3.1.1)

Orthologs
aspartate ammonia-lyase (aspA, K01744): E. coli aspA

Cross-references
RHEA: 16604
